Protoheme biosynthesis in Francisella tularensis subsp. tularensis (strain WY96-3418)

Class: Porphyrin-containing compound metabolism

Sub-pathway: protoheme from protoporphyrin-IX
Step 1 of 1: Ferrochelatase, gene hemH (FTW_1172), UniProt A4IYH5, EC 4.98.1.1
  heme b + 2 H(+) = protoporphyrin IX + Fe(2+) [RHEA:22584]
  Location: Cytoplasm
  Function: Catalyzes the ferrous insertion into protoporphyrin IX.
  Evidence for the pathway: by sequence model
